Equation: 5-dehydro-6-demethoxyfumagillol + 2-oxoglutarate + O2 = 5-dehydro-6-demethoxy-6-hydroxyfumagillol + succinate + CO2
Left side:
- 5-dehydro-6-demethoxyfumagillol: CHEBI:193517; formula C15H22O3, charge 0; SMILES CC(C)=CC[C@H]1O[C@]1(C)[C@H]1CC(=O)CC[C@]12CO2
- 2-oxoglutarate [2-oxoglutarate(2−)]: CHEBI:16810; formula C5H4O5, charge -2; SMILES O=C([O-])CCC(=O)C(=O)[O-]
- O2 [dioxygen]: CHEBI:15379; formula O2, charge 0; SMILES O=O
Right side:
- 5-dehydro-6-demethoxy-6-hydroxyfumagillol: CHEBI:193518; formula C15H22O4, charge 0; SMILES CC(C)=CC[C@H]1O[C@]1(C)[C@H]1[C@H](O)C(=O)CC[C@]12CO2
- succinate [succinate(2−)]: CHEBI:30031; formula C4H4O4, charge -2; SMILES O=C([O-])CCC(=O)[O-]
- CO2 [carbon dioxide]: CHEBI:16526; formula CO2, charge 0; SMILES O=C=O
Reaction SMILES (left to right): [H][C@]1([C@@]2(C)O[C@]2([H])CC=C(C)C)CC(=O)CC[C@]12CO2.O=C([O-])CCC(=O)C(=O)[O-].O=O>>[H][C@]1([C@@]2(C)O[C@]2([H])CC=C(C)C)[C@H](O)C(=O)CC[C@]12CO2.O=C([O-])CCC(=O)[O-].O=C=O
Status: approved, chemically balanced.

Enzymes curated in Swiss-Prot (1 proteins, 1 organisms):
- Aspergillus fumigatus (strain ATCC MYA-4609 / CBS 101355 / FGSC A1100 / Af293) (Neosartorya fumigata): af480 (Q4WAZ3; physiological direction left-to-right; experimental; PMID:24568283)

Literature: PMID:24568283

Enzyme classification: EC 1.14.11.82, 5-dehydro-6-demethoxyfumagillol dioxygenase
Cross-references: MetaCyc RXN-23553; KEGG R13122
Rhea entry RHEA:74635.
